Spiperone
Felis catus, Comparative Toxicogenomics Database, MeSH D013134

Interactions in context:
- Spiperone binds to and results in decreased activity of DRD1 protein (PMID 12887611)
